Fig3.ode (SBML model, repository matthiaskoenig/sbmlutils)

XPP model
This model was converted from XPP ode format to SBML using sbmlutils-0.1.5a6.
# Kuznetsova and Deth, JCN, 2007 # Model E cell init V1=-0.70 R1=0.24 CA1=0.15 H1=0.37 par Ie=0.6
par GCA=0.1, GH=4.0 par GK=26.0 par TR1=4.2 par TS=14.0 par TH=45.0
V1'=-MB(V1)*(V1-0.5)-GK*R1*(V1+0.95)-GCA*CA1*(V1-1.2)-GH*H1*(V1+0.95)+Ie R1'=(1./TR1)*(-R1+RB(V1)) CA1'=(1./TS)*(-CA1+CAB(V1)) H1'=(1./TH)*(-H1+3.*CA1)
CAB(V)=8.*(V+0.725)^2 MB(V)=17.8+47.6*V+33.8*V*V RB(V)=1.24+3.7*V+3.2*V*V
@ METHOD=stiff, TOLERANCE=.00001 @ dt=.01, total=400, xplot=V1,yplot=CA1 @ xmin=-0.8,xmax=0.4,ymin=0.0,ymax=0.4 @ xlo=-0.8,ylo=0.0,xhi=0.4,yhi=0.4,bound=30000,MAXSTOR=400000
done
This file has been produced by sbmlutils.
Copyright © 2017 Matthias Koenig
Redistribution and use of any part of this model, with or without modification, are permitted provided that the following conditions are met:
Redistributions of this SBML file must retain the above copyright notice, this list of conditions and the following disclaimer.
Redistributions in a different form must reproduce the above copyright notice, this list of conditions and the following disclaimer in the documentation and/or other materials provided with the distribution.


Rules and equations
- d(v1)/dt = (-mb(v1)) * (v1 - 0.5) - gk * r1 * (v1 + 0.95) - gca * ca1 * (v1 - 1.2) - gh * h1 * (v1 + 0.95) + ie
- d(r1)/dt = 1 / tr1 * (-r1 + rb(v1))
- d(ca1)/dt = 1 / ts * (-ca1 + cab(v1))
- d(h1)/dt = 1 / th * (-h1 + 3 * ca1)
- t = time

Functions
- max(x, y) = {x if x > y; otherwise y}
- min(x, y) = {x if x < y; otherwise y}
- heav(x) = {0 if x < 0; 0.5 if x = 0; 1 if x > 0}
- mod(x, y) = {x - y * ceiling(x / y) if x < 0 xor y < 0; otherwise x - y * floor(x / y)}
- cab(v) = 8 * (v + 0.725)^2
- mb(v) = 17.8 + 47.6 * v + 33.8 * v * v
- rb(v) = 1.24 + 3.7 * v + 3.2 * v * v

Parameters
v1 = -0.7; r1 = 0.24; ca1 = 0.15; h1 = 0.37; ie = 0.6; gca = 0.1; gh = 4; gk = 26; tr1 = 4.2; ts = 14; th = 45